Organism: Homo sapiens

Complexes listed under this subunit:
[this subunit] x2 [PDB; PDB:6aw0, PDB:6aw1]

Subunit: CEACAM3